Organism: Mus musculus
Assembly: Heterodimer

Components:
Bard1 (BRCA1-associated RING domain protein 1, UniProt O70445), 1 copy
Brca1 (Breast cancer type 1 susceptibility protein homolog, UniProt P48754), 1 copy

Ligands: Zn(2+) (CHEBI:29105)
EC: 2.3.2.27
Evidence: biological system reconstruction evidence based on orthology evidence used in manual assertion (ECO:0005544)
References: PMID 11573085

Complex: BRCA1-BARD1 complex
Complex Portal accession: CPX-4701

A ligase complex that catalyses monoubiquitylation of heterologous substrates (especially core nucleosome histones) and Lys-6-linked polyubiquitylation of itself and coordinates a diverse range of cellular pathways such as DNA damage repair, ubiquitination and transcriptional regulation to maintain genomic stability. Unusually, autopolyubiquitylation activates its ubiquitin ligase function >20-fold rather than marking the protein for degredation. Plays a central role in the control of the cell cycle in response to DNA damage. Is a subcomplex of at least three mutually exclusive complexes: BRCA1-A (CPX-4702), BRCA1-B (CPX-4721) and BRCA1-C (CPX-4722).

Properties: Buried surface area ~ 2200 A2. Both Brca1 and Bard1 form antiparallel alpha-helices flanking its RING domains and heterodimerize by formation of a four-helix bundle.

Gene Ontology: cellular response to DNA damage stimulus (GO:0006974); BRCA1-BARD1 complex (GO:0031436); ubiquitin-protein transferase activity (GO:0004842); positive regulation of cell cycle (GO:0045787); nucleus (GO:0005634)